Pathway: flavonoid biosynthesis
Organism: Fragaria ananassa (Strawberry) (Fragaria chiloensis x Fragaria virginiana)

Class: Secondary metabolite biosynthesis

Member: Chalcone--flavanone isomerase 1, gene CHI1, UniProt Q4AE11, EC 5.5.1.6
  a chalcone = a flavanone.
  Function: Catalyzes the intramolecular cyclization of bicyclic chalcones into tricyclic (S)-flavanones. Responsible for the isomerization of 4,2',4',6'-tetrahydroxychalcone (also termed chalcone) into naringenin (By similarity).
Member: Chalcone--flavanone isomerase 2, gene CHI2, UniProt Q4AE12, EC 5.5.1.6
  a chalcone = a flavanone.
Member: Chalcone synthase RJ5, UniProt P51076, EC 2.3.1.74
  (E)-4-coumaroyl-CoA + 3 malonyl-CoA + 3 H(+) = 2',4,4',6'-tetrahydroxychalcone + 3 CO2 + 4 CoA [RHEA:11128]
